Upregulated expressed genes mapping to the fatty acid degradation pathway
Molecular mechanisms of plastic biodegradation by the fungus Clonostachys rosea. Victor Gambarini, et al. mBio. 2025 Aug;16(8). PMC12345228, F6

Upregulated expressed genes mapping to the fatty acid degradation pathway. Blue rectangles represent reactions upregulated in PCL compared to GLU and GLUPCL treatments, with cutoffs of FDR < 0.1 and absolute Log2FoldChange > 1
